Pathway of “aryl hydrocarbon receptor signaling”-initiated smoking-related cancer
Establishment of a Strong Link Between Smoking and Cancer Pathogenesis through DNA Methylation Analysis. Yunlong Ma, et al. Sci Rep. 2017;7:1811. PMC5431893, F1

The pathway of “aryl hydrocarbon receptor signaling”-initiated smoking-related cancer. Arrows show event flow. –m represents hypomethylation, and +m represents hypermethylation. The plot was generated using Microsoft PowerPoint. Under normal circumstances, toxic substances from cigarette smoke, including PAHs, nitrosamines, and aromatic amines, could enter the bloodstream through the alveolar capillary system and be taken up by pulmonary cells. Toxic chemicals such as the PAHs bind to transcription factor AhR, which results from the dissociation of AhR and an associated chaperone protein (Chap) complex. After translocating to the nucleus, PAHs and AhR dissociate, and AhR is dimerized with ARNT, which is produced from the AhRR–ARNT complex. The resulting complex binds to the XRE in the promoter of CYP1A1 to enhance the expression of CYP1A1. The CYP1A1 then metabolizes PAHs into hydrophilic intermediates such as B[a]-7,8-dihydrodiol-9,10-epoxide (BPDE), which can be detoxified through the glutathione S-transferase (GST) family of enzymes or, in an alternative manner, form DNA adducts. Under abnormal circumstances, CYP1A1 is -m or AhRR has altered methylation (−m or +m) that may extraordinarily enhance the expression of CYP1A1, which could induce more DNA adduct formation that results in miscoding of the DNA sequence. Under long-term smoking exposure, the DNA sequence suffers persistent miscoding that triggers epigenetic changes in many critical cancer genes, such as NOTCH1, ATK3, DUSP4, SMAD6, and SMARCA4.

Text mining of the figure suggests these Homo sapiens genes: PAH, ARNT, DUSP4, SMAD6, SMARCA4, AHR, AHRR
